WDR27 (Homo sapiens): relations recorded in Comparative Toxicogenomics Database
This database curates links between chemicals and genes. Its gene-to-gene pairs are inferred by rule, often only because both genes are linked to the same chemical, so the cited papers may not show a direct effect.

WDR27 has its expression controlled by NOG [PMID 27188386].
WDR27 is affected by Arsenic [PMID 25304211]; CGP 52608 [PMID 28238834]; N(alpha)-methyl-L-tryptophan [PMID 31054353]; acrylamide [PMID 32763439]; all-trans-retinoic acid [PMID 33167477]; benzo[a]pyrene [PMID 27901495]; benzo[e]pyrene [PMID 30157460]; butanal [PMID 26079696]; cisplatin [PMID 27594783]; dorsomorphin [PMID 27188386]; entinostat [PMID 26272509, 27188386]; lead(0) [PMID 19921347]; methapyrilene [PMID 30157460]; methyl methanesulfonate [PMID 23649840]; nickel atom [PMID 24768652, 25583101]; sunitinib [PMID 31533062]; valproic acid [PMID 23179753, 24383497, 26272509, 27188386, 28001369]; vorinostat [PMID 27188386].
WDR27 is in a complex with RORA.